RHEA:64356: 2,4,6-trihydroxyphenylhexan-1-one + FADH2 + chloride + O2 = (3-chloro-2,4,6-trihydroxyphenyl)hexan-1-one + FAD + 2 H2O + H(+)

Left side:
- 2,4,6-trihydroxyphenylhexan-1-one: CHEBI:150865; formula C12H16O4, charge 0; SMILES CCCCCC(=O)c1c(O)cc(O)cc1O
- FADH2 [FADH2(2−)]: CHEBI:58307; formula C27H33N9O15P2, charge -2; SMILES Cc1cc2c(cc1C)N(C[C@H](O)[C@H](O)[C@H](O)COP(=O)([O-])OP(=O)([O-])OC[C@H]1O[C@@H](n3cnc4c(N)ncnc43)[C@H](O)[C@@H]1O)c1[nH]c(=O)[nH]c(=O)c1N2
- chloride: CHEBI:17996; formula Cl, charge -1; SMILES [Cl-]
- O2 [dioxygen]: CHEBI:15379; formula O2, charge 0; SMILES O=O
Right side:
- (3-chloro-2,4,6-trihydroxyphenyl)hexan-1-one [(3-chloro-2,4,6-trihydroxyphenyl)hexan-1-one(1−)]: CHEBI:152555; formula C12H14ClO4, charge -1; SMILES CCCCCC(=O)c1c(O)cc([O-])c(Cl)c1O
- FAD [FAD(3−)]: CHEBI:57692; formula C27H30N9O15P2, charge -3; SMILES Cc1cc2nc3c(=O)[n-]c(=O)nc-3n(C[C@H](O)[C@H](O)[C@H](O)COP(=O)([O-])OP(=O)([O-])OC[C@H]3O[C@@H](n4cnc5c(N)ncnc54)[C@H](O)[C@@H]3O)c2cc1C
- H(+) [hydron]: CHEBI:15378; formula H, charge 1; SMILES [H+]
- 2 x H2O [water]: CHEBI:15377; formula H2O, charge 0; SMILES O
Reaction SMILES (left to right): CCCCCC(=O)C1=C(O)C=C(O)C=C1O.CC1=CC2=C(C=C1C)N(C[C@H](O)[C@H](O)[C@H](O)COP(=O)([O-])OP(=O)([O-])OC[C@H]1O[C@@H](N3C=NC4=C3N=CN=C4N)[C@H](O)[C@@H]1O)C1=C(N2)C(=O)NC(=O)N1.[Cl-].O=O>>CCCCCC(=O)C1=C(O)C(Cl)=C([O-])C=C1O.CC1=CC2=C(C=C1C)N(C[C@H](O)[C@H](O)[C@H](O)COP(=O)([O-])OP(=O)([O-])OC[C@H]1O[C@@H](N3C=NC4=C3N=CN=C4N)[C@H](O)[C@@H]1O)C1=NC(=O)[N-]C(=O)C1=N2.[H]O[H].[H]O[H].[H+]
Status: approved, chemically balanced.
Gene Ontology function: GO:0106266 3-chloro THPH synthase activity

Enzymes curated in Swiss-Prot (1 proteins, 1 organisms):
- Dictyostelium discoideum (Social amoeba): ChlA, Flavin-dependent halogenase chlA (Q54FI4; physiological direction left-to-right; experimental; PMID:20231486)

Literature: PMID:20231486
